SHC3 (Homo sapiens): relations recorded in PhosphoSitePlus

SHC3 has its phosphorylation controlled by EGFR [PMID 11791173, 15110798, 16126371]; NTRK1 [PMID 11399424, 11791173, 16126371]; NTRK2 [PMID 11791173, 16126371]; SRC [PMID 11791173, 16126371].
SHC3 has its state changed by NTRK1 [PMID 11399424, 11791173, 12006576, 16126371]; NTRK2 [PMID 11791173, 12006576, 16126371].